Methionine Metabolism and Salvage (SMP0002310, PW002384)

Organism: Saccharomyces cerevisiae
Category: Metabolite Pathway / Metabolic

Summary
The biosynthesis of methionine begins with aspartate being phosphorylated into L-aspartyl-4-phosphate through an ATP driven aspartate kinase. L-Aspartyl-4-phosphate is then catabolized through an NADPH-dependent aspartic beta-semialdehyde dehydrogenase resulting in the release of L-aspartate semialdehyde which is transformed into a homoserine through a homoserine dehydrogenase. Homeserine, in turn, is acetylated through a homoserine O-trans-acetylase resulting in the release of O-acetyl-L-homoserine. The latter compound interacts with hydrogen sulfide through an O-acetylhomoserine (thiol)-lyase resulting in the release of L-homocysteine. The latter compound then reacts with 5-methylterahydropteroyltri-L-glutamate through an N5-methyltetrahydropteroyltrigluatamate homocysteine methyltransferase resulting in the release of a tetrahydropteroyltri-l-glutamate and methionine. The degradation of methionine begins with methionine being used to synthesize S-adenosylmethionine through an S-adenosylmethionine synthetase. The S-adenosylmethionine reacts with a demethylated methyl donor resulting in the release of a methylated methyl donor, a hydrogen ion, and an S-adenosylhomocysteine. The latter compound then reacts with an S-adenosyl-L-homocysteine hydrolase resulting in the release of adenosine and homocysteine where the cycle can begin again. The salvage of methionine begins with S-methyl-5'-thioadenosine (a product of spermine biosynthesis) being phosphorylated through a 5-methylthioadenosine phosphorylase resulting in the release of adenine and S-methyl-5-thio-alpha-D-ribose 1-phosphate. This last compound is isomerized into 5-methylthioribulose 1-phosphate. The latter compound is then dehydrated through a methylthioribulose 1-phosphate dehydratase resulting in 5-(methylthio)-2,3-dioxopentyl 1-phosphate. This resulting compound is then dephosphorylated through a 2,3-dioxomethiopentane-1-phosphate enolase/phosphatase resulting in a 1,2-dihydroxy-5-(methylthio)pent-1-en-3-one. This latter compound can react spontaneously or through an acireductone dioxygenase resulting in the release of a 2-oxo-4-methylthiobutanoate. This latter compound is then turned into methionine through an aromatic amino acid aminotransferase II.

Reactions
1. a demethylated methyl donor + S-Adenosylmethionine => S-Adenosylhomocysteine + Hydrogen Ion + a methylated methyl donor
2. S-Adenosylhomocysteine + Water => Adenosine + Homocysteine; catalysed by S-adenosyl-L-homocysteine hydrolase (SAH1); EC 3.3.1.1; in Cytosol
3. Homocysteine + 5-Methyltetrahydropteroyltri-L-glutamate => Tetrahydropteroyltri-L-glutamate + L-Methionine; catalysed by N5-methyltetrahydropteroyltriglutamate-homocysteine methyltransferase (MET6); EC 2.1.1.14
4. Adenosine triphosphate + L-Methionine + Water => Phosphate + Pyrophosphate + S-Adenosylmethionine; catalysed by S-adenosylmethionine synthetase (SAM2, SAM1); EC 2.5.1.6; in Cytosol
5. Phosphate + 5'-S-methyl-5'-thioadenosine => 5-Methylthioribose 1-phosphate + Adenine; catalysed by 5'-methylthioadenosine phosphorylase (MEU1); EC 2.4.2.28; in Cytosol
6. 5-Methylthioribose 1-phosphate => 5-Methylthioribulose 1-phosphate; catalysed by MethylthioRibose-1-phosphate Isomerase (MRI1); EC 5.3.1.23; in Cytosol
7. 5-Methylthioribulose 1-phosphate => 5-(Methylthio)-2,3-dioxopentyl phosphate + Water; catalysed by Methylthioribulose-1-phosphate DEhydratase (MDE1); EC 4.2.1.109; in Cytosol
8. 5-(Methylthio)-2,3-dioxopentyl phosphate + Water => Phosphate + Hydrogen Ion + 1,2-Dihydroxy-3-keto-5-methylthiopentene; catalysed by 2,3-dioxomethiopentane-1-phosphate enolase/phosphatase (UTR4); EC 3.1.3.77; in Cytosol
9. Oxygen + 1,2-Dihydroxy-3-keto-5-methylthiopentene => Formic acid + 2-Oxo-4-methylthiobutanoic acid + Hydrogen Ion; catalysed by acireductone dioxygenase (ADI1); EC 1.13.11.54; in Cytosol
10. 2-Oxo-4-methylthiobutanoic acid + L-Phenylalanine => 2-Ketobutyric acid + L-Methionine; catalysed by aromatic amino acid aminotransferase II (ARO9); EC 2.6.1.57,2.6.1.7; in Cytosol
11. L-Aspartic acid + Adenosine triphosphate => Adenosine diphosphate + L-Aspartyl-4-phosphate; catalysed by Aspartate kinase (HOM3); EC 2.7.2.4; in Cytosol
12. Hydrogen Ion + L-Aspartyl-4-phosphate + NADPH => Phosphate + L-Aspartate-semialdehyde + NADP; catalysed by aspartate semialdehyde dehydrogenase (HOM2); in Cytosol
13. L-Aspartate-semialdehyde + Hydrogen Ion + NADPH => L-Homoserine + NADP; catalysed by Homoserine dehydrogenase (HOM6); EC 1.1.1.3; in Cytosol
14. L-Homoserine + Acetyl-CoA => Coenzyme A + Acetylhomoserine; catalysed by homoserine O-trans-acetylase (MET2); EC 2.3.1.31; in Cytosol
15. Hydrogen sulfide + Acetylhomoserine => Homocysteine + Hydrogen Ion + Acetic acid; catalysed by O-acetylhomoserine (thiol)-lyase (MET17); EC 2.5.1.49,2.5.1.47

Linked pathways
Endocytosis

Proteins
S-adenosylmethionine synthetase (SAM1, P10659); S-AdenosylMethionine requiring (SAM2, P19358); O-acetylhomoserine (thiol)-lyase (MET17, P06106); homoserine O-trans-acetylase (MET2, P08465); aspartic beta semi-aldehyde dehydrogenase (HOM2, P13663); Homoserine dehydrogenase (HOM6, P31116); N5-methyltetrahydropteroyltriglutamate-homocysteine methyltransferase (MET6, P05694); aromatic amino acid aminotransferase II (ARO9, P38840); S-adenosyl-L-homocysteine hydrolase (SAH1, P39954); 2,3-dioxomethiopentane-1-phosphate enolase/phosphatase (UTR4, P32626); acireductone dioxygenase (ADI1, Q03677); MethylthioRibose-1-phosphate Isomerase (MRI1, Q06489); Methylthioribulose-1-phosphate DEhydratase (MDE1, P47095); 5'-methylthioadenosine phosphorylase (MEU1, Q07938); Aspartokinase (HOM3, P10869)

Metabolites
1,2-Dihydroxy-3-keto-5-methylthiopentene; 2-Ketobutyric acid; 2-Oxo-4-methylthiobutanoic acid; 5'-S-methyl-5'-thioadenosine; 5-(Methylthio)-2,3-dioxopentyl phosphate; 5-Methyltetrahydropteroyltri-L-glutamate; 5-Methylthioribose 1-phosphate; 5-Methylthioribulose 1-phosphate; Acetic acid; Acetyl-CoA; Acetylhomoserine; Adenine; Adenosine; Adenosine diphosphate; Adenosine triphosphate; Coenzyme A; Formic acid; Homocysteine; Hydrogen Ion; Hydrogen sulfide; L-Aspartate-semialdehyde; L-Aspartic acid; L-Aspartyl-4-phosphate; L-Homoserine; L-Methionine; L-Phenylalanine; NADP; NADPH; Oxygen; Phosphate; Pyrophosphate; S-Adenosylhomocysteine; S-Adenosylmethionine; Tetrahydropteroyltri-L-glutamate; Water; a demethylated methyl donor; a methylated methyl donor

References
PMID 3309559, PMID 18625006, PMID 9409150, PMID 7670463, PMID 24374639, PMID 8686379, PMID 9169868, PMID 7483834, PMID 3316224, PMID 9169871, PMID 3072475, PMID 9169867, PMID 17322287, PMID 9491083, PMID 8091229